The Butyricicoccus sp
Capturing One of the Human Gut Microbiome’s Most Wanted: Reconstructing the Genome of a Novel Butyrate-Producing, Clostridial Scavenger from Metagenomic Sequence Data. Patricio Jeraldo, et al. Front Microbiol. 2016;7:783. PMC4880562, FIGURE 3

(A) The Butyricicoccus sp. B MC N15, -N54, and -K4410 genomes contain an incomplete tricarboxylic acid (TCA) cycle, a feature of anaerobes. The genes required for the TCA cycle that are present in these genomes are indicated by the colored boxes in the pathway map. (B) The N15, N54, and K4410 genomes support acetate production. The genes required for acetate production that are present in these genomes are indicated by the colored boxes in this pathway map; they indicate that acetate is produced from acetyl-P, mediated through an acetate phosphatase. (C) The N15, N54, and K4410 genomes support butyrate production, a trait shared by other members of the clostridial cluster IV/Clostridium leptum subgroup. The genes required for butyrate production that are present in these genomes are indicated by the colored boxes in this butyrate pathway map. The diagram shows a complete pathway for synthesis of butyrate, starting from acetyl-CoA exiting the TCA cycle.
